ygfTS
Escherichia coli K-12 MG1655, RegulonDB 14.5

Location: 3028524-3030931, reverse strand
Promoter sequences: the transcription start is the capital letter

Genes in order:
1. ygfT (b2887): putative oxidoreductase YgfT
2. ygfS (b2886): putative electron transport protein YgfS

Transcription units:
- ygfT, ygfS. Weak evidence.
